an O-acyl-(R)-carnitine(in) = an O-acyl-(R)-carnitine(out)
Rhea reaction RHEA:74347

Left side:
- an O-acyl-(R)-carnitine [O-acyl-L-carnitine] (inside): CHEBI:75659; formula C8H14NO4R, charge 0; SMILES *C(=O)O[C@H](CC(=O)[O-])C[N+](C)(C)C
Right side:
- an O-acyl-(R)-carnitine [O-acyl-L-carnitine] (outside): CHEBI:75659; formula C8H14NO4R, charge 0; SMILES *C(=O)O[C@H](CC(=O)[O-])C[N+](C)(C)C
Reaction SMILES (left to right): *C(=O)O[C@H](CC(=O)[O-])C[N+](C)(C)C>>*C(=O)O[C@H](CC(=O)[O-])C[N+](C)(C)C
Status: approved, transport across a membrane, chemically balanced.
General form of 8 reaction(s):
- O-isobutanoyl-(R)-carnitine(in) = O-isobutanoyl-(R)-carnitine(out) (RHEA:74315)
- O-acetyl-(R)-carnitine(in) = O-acetyl-(R)-carnitine(out) (RHEA:74319)
- O-3-hydroxybutanoyl-(R)-carnitine(in) = O-3-hydroxybutanoyl-(R)-carnitine(out) (RHEA:74323)
- O-propanoyl-(R)-carnitine(in) = O-propanoyl-(R)-carnitine(out) (RHEA:74327)
- O-butanoyl-(R)-carnitine(in) = O-butanoyl-(R)-carnitine(out) (RHEA:74331)
- O-2-methylbutanoyl-(R)-carnitine(in) = O-2-methylbutanoyl-(R)-carnitine(out) (RHEA:74335)
- O-3-methylbutanoyl-(R)-carnitine(in) = O-3-methylbutanoyl-(R)-carnitine(out) (RHEA:74339)
- O-hexanoyl-(R)-carnitine(in) = O-hexanoyl-(R)-carnitine(out) (RHEA:74343)

Literature: PMID:34040533
